MNXR144105: RXN-9036.c.metaexp.CPD-12575_CPD-9484

Reaction: hederagenin + UDP-alpha-D-glucose = UDP + H(+) + hederagenin-3-O-beta-D-glucoside
Mass and charge balanced.
Compounds:
- hederagenin (MNXM105510; chebi:140466), C30H47O4, charge -1, SMILES CC1(C)CC[C@]2(C(=O)[O-])CC[C@]3(C)C(=CC[C@@H]4[C@@]5(C)CC[C@H](O)[C@@](C)(CO)[C@@H]5CC[C@]43C)[C@@H]2C1
- UDP-alpha-D-glucose (MNXM1364019; chebi:58885), C15H22N2O17P2, charge -2, SMILES O=C1C=CN([C@@H]2O[C@H](COP(=O)([O-])OP(=O)([O-])O[C@H]3O[C@H](CO)[C@@H](O)[C@H](O)[C@H]3O)[C@@H](O)[C@H]2O)C(=O)N1
- UDP (MNXM1102128; chebi:58223), C9H11N2O12P2, charge -3, SMILES O=C1C=CN([C@@H]2O[C@H](COP(=O)([O-])OP(=O)([O-])[O-])[C@@H](O)[C@H]2O)C(=O)N1
- H(+) (MNXM1; mnx:PROTON), H, charge 1, SMILES [H+]
- hederagenin-3-O-beta-D-glucoside (MNXM55960; metacycM:CPD-9484), C36H57O9, charge -1, SMILES CC1(C)CC[C@]2(C(=O)[O-])CC[C@]3(C)C(=CC[C@@H]4[C@@]5(C)CC[C@H](O[C@@H]6O[C@H](CO)[C@@H](O)[C@H](O)[C@H]6O)[C@@](C)(CO)[C@@H]5CC[C@]43C)[C@@H]2C1
EC numbers: 2.4.1; 2.4.1.-

The same reaction in each source database:
- MetaCyc RXN-9036: UDP-alpha-D-glucose + hederagenin => hederagenin-3-O-beta-D-glucoside + UDP + H+
- ModelSEED rxn37397 (RXN-9036.c.metaexp.CPD-12575_CPD-9484): UDP-glucose + (3-beta,4-alpha)-3,23-Dihydroxyolean-12-en-28-oic acid = UDP + 3-Glc-hederagenin
